Halofenate
Bos taurus, Comparative Toxicogenomics Database, MeSH D006218

Interactions in context:
- ALB protein results in decreased susceptibility to Halofenate (PMID 1120140)
